SRP72 (signal recognition particle 72kDa)
Signalling relations curated in SPIKE. Organism: Homo sapiens.

- Upstream: MYC activates (+) SRP72 by transcription regulation. MYC putative target genes [Zeller 2006, PMID 17093053]
- Interacts with: SKIL (Y2H) [PMID 15231748]